VHS3 (SGD:S000005580)
GO-CAM causal activity model. Organism: Saccharomyces cerevisiae S288C.

Annotated activities:
- VHS3 acts in intracellular monoatomic cation homeostasis [PMID 15192104]
- VHS3 acts in coenzyme A biosynthetic process [PMID 19915539]
- VHS3 has protein phosphatase inhibitor activity [PMID 15192104]
Other statements:
- VHS3 (contributes to phosphopantothenoylcysteine decarboxylase activity) [PMID 19915539]
- VHS3 (part of CoA-synthesizing protein complex) [PMID 23789928]
- VHS3 (part of phosphopantothenoylcysteine decarboxylase complex) [PMID 19915539]